Cdh23-Clrn1(splice variant 2)-Vlgr1 complex
Organism: Mus musculus
Source: CORUM 5.0

Subunits:
Adgrv1
Cdh23
Clrn1